tRNA-splicing endonuclease subunit SEN2 (SEN2, YLR105C, UniProt P16658); also called Splicing endonuclease protein 2, tRNA-intron endonuclease SEN2

Organism: Saccharomyces cerevisiae S288C
EC: 4.6.1.16
Location: Nucleus. Endomembrane system; Peripheral membrane protein. Mitochondrion outer membrane; Peripheral membrane protein; Cytoplasmic side.
General function: Involved in nucleic acid binding
Specific function: Constitutes one of the two catalytic subunit of the tRNA-splicing endonuclease complex, a complex responsible for identification and cleavage of the splice sites in pre-tRNA. It cleaves pre-tRNA at the 5'- and 3'-splice sites to release the intron. The products are an intron and two tRNA half-molecules bearing 2',3' cyclic phosphate and 5'-OH termini. There are no conserved sequences at the splice sites, but the intron is invariably located at the same site in the gene, placing the splice sites an invariant distance from the constant structural features of the tRNA body. This subunit may anchor the endonuclease complex to the nuclear membrane. Probably carries the active site for 5'-splice site cleavage

Metabolites
water

Gene Ontology
Component: tRNA-intron endonuclease complex; macromolecular complex; protein complex
Function: binding; hydrolase activity; hydrolase activity, acting on ester bonds; nucleic acid binding; nuclease activity; catalytic activity; ribonuclease activity; tRNA-specific ribonuclease activity; tRNA-intron endonuclease activity
Process: cellular macromolecule metabolic process; RNA metabolic process; RNA processing; RNA splicing; RNA splicing, via endonucleolytic cleavage and ligation; tRNA splicing, via endonucleolytic cleavage and ligation; metabolic process; macromolecule metabolic process

References
PMID 9200603, PMID 9169871, PMID 2211694, PMID 2182322, PMID 12925762, PMID 14562106